Characterised fungal biosynthetic genes: elsinochromes (FunBGCs)

Organism: Elsinoe fawcettii

Genes, in cluster order
- EfHP1 (ABZ82009.1; 311 aa, +): hypothetical protein EfHP1

References: PMID 18957608